COL5A3 protein (gene COL5A3, UniProt A7E3A1, BMDBP01401)

Organism: Bos taurus
Type: enzyme
General function: Involved in heparin binding

Associated metabolites:
Heparin